Regulator: HLA2 alpha chain
Type: protein family
Organism: Homo sapiens
Identifier: SIGNOR-PF91
Members: HLA-DRA, HLA-DQA2, HLA-DQA1, HLA-DOA, HLA-DPA1, HLA-DMA

Targets:
- HLA2 alpha chain (protein family) is a component of Class II MHC (complex). PMID 1311249